[Hydroxymethylglutaryl-CoA reductase (NADPH)] phosphate (cpd12611) in ModelSEED biochemistry

formula C4H5N2O6PR2, charge -2, mass 211.0; SMILES *NC(=O)[C@H](COP(=O)([O-])[O-])NC(*)=O

KEGG C04768

Formed in:
- ATP + [Hydroxymethylglutaryl-CoA reductase (NADPH)] <=> ADP + H+ + [Hydroxymethylglutaryl-CoA reductase (NADPH)] phosphate (rxn06725, EC 2.7.11.31)
Consumed in:
- H2O + [Hydroxymethylglutaryl-CoA reductase (NADPH)] phosphate <=> Phosphate + [Hydroxymethylglutaryl-CoA reductase (NADPH)] (rxn06720, EC 3.1.3.47)